Curated chemical-gene interactions, Comparative Toxicogenomics Database
Organism: Bos taurus

Effects on cell and tissue processes:
- [[triphenylphosphinesilver binds to 4-hydroxybenzoic acid] which binds to the compound] which results in increased DNA modification, in Thymus Gland (PMID 22552402)
- [[triphenylphosphinesilver binds to Aspirin] which binds to the compound] which results in increased DNA modification, in Thymus Gland (PMID 22552402)
- [[triphenylphosphinesilver binds to Salicylic Acid] which binds to the compound] which results in increased DNA modification, in Thymus Gland (PMID 22552402)

Compound: Nucleic Acids, Nucleotides, and Nucleosides (MeSH D009706)
